Naloxone
KEGG drug group DG01155

[Class]
Analgesic
DG01586  Opioid receptor antagonist

[Members]
D08249  Naloxone (INN)
D01340  Naloxone hydrochloride (JP18/USP)  <JP/US>
D11620  Naloxone hydrochloride dihydrate  <US>

[Comment]
ATC code: A06AH04 V03AB15
